HSP90-FANCC-PKR (HSP90-FANCC-PKR (EIF2AK2))
Signalling relations curated in SPIKE. Organism: Homo sapiens.
Exposure of haematopoietic cells to TNF- ALPHA induces the activity of the pro-apoptotic double stranded RNA-dependent protein kinase (PKR). An inhibitor of PKR is the Fanconi anaemia complementation group C gene product (FANCC). HSP70 interacts
with the FANCC protein via its ATPase domain and, together with HSP40, inhibits TNF-induced apoptosis through the ternary complex HSP70, FANCC and PKR

Complex with members: HSP90AA1, FANCC, EIF2AK2